CTP biosynthesis via salvage pathway in Streptococcus agalactiae serotype III (strain NEM316)

Class: Pyrimidine metabolism

Sub-pathway: CTP from cytidine
Step 1 of 3: Uridine kinase, gene udk (gbs0844), UniProt Q8E5Y5, EC 2.7.1.48
  uridine + ATP = UMP + ADP + H(+) [RHEA:16825]
  cytidine + ATP = CMP + ADP + H(+) [RHEA:24674]
  Location: Cytoplasm
  Evidence for the pathway: by sequence model
